Mitochondrial pyruvate metabolism

Organism: Oryza sativa
Source: Plant Reactome R-OSA-1119351; GO: pyruvate catabolic process (GO:0042867)

Data source: RiceCyc pyruvate dehydrogenase complex
Pyruvate generated by cytosolic glycolysis is transported into the mitochondrial matrix where the pyruvate dehydrogenase complex catalyzes its oxidative decarboxylation to acetyl-CoA.

Part of: Generation of precursor metabolites and energy

Steps in order:

Step 1. Mitochondrial pyruvate uptake
Inputs: OH- [mitochondrial matrix] + PYR [cytosol]
Outputs: OH- [cytosol] + PYR [mitochondrial matrix]
Catalyst: mitochondrial pyruvate carrier [mitochondrial inner membrane], pyruvate transmembrane transporter activity
Biochemical studies have demonstrated the existence of a mitochondrial transport activity that mediates the exchange of cytosolic pyruvate for mitochondrial hydroxyl ions. The membrane protein responsible for this activity remains unidentified, however (Picault et al. 2004).
Where:
  OH- = hydroxide
  PYR = pyruvate
PMID: 15003237
Follows, from another pathway: phosphoenolpyruvate + ADP => pyruvate + ATP [cytosol] (in Cytosolic glycolysis)
Next: step 2

Step 2. pyruvate + CoA-SH + NAD+ => acetyl-CoA + CO2 + NADH + H+
Inputs: PYR + CoA-SH + NAD+
Outputs: Ac-CoA + CO2 + NADH + H+
Compartment: mitochondrial matrix
Catalyst: PDH complex, obsolete pyruvate dehydrogenase activity
The pyruvate dehydrogenase (PDH) complex in the mitochondrial matrix catalyzes the reaction of pyruvate, CoA-SH, and NAD+ to form acetyl-CoA, CO2, and NADH + H+. Multiple rice genes capable of encoding proteins closely similar to Arabidopsis thaliana PDH E1 alpha, E1 beta, E2, and E3 proteins have been identified in the rice genomic sequence, and some components of the complex have been identified by immunochemical (Taylor et al. 2010) and mass spectroscopic (Taylor et al. 2004) studies of proteins isolated from rice mitochondria, but details of the structure and function of the rice PDH complex are inferred from experimental studies of other plant PDH complexes (Mooney et al. 2002).
Where:
  CoA-SH = coenzyme A(4-)
  Ac-CoA = acetyl-CoA(4-)
  PDH complex = complex of 12 LPD E3:FAD complex, 20 PDH E1 heterotetramer, 20 PDH E2 trimer
  LPD E3:FAD complex = complex of FAD, LPDE3
  LPDE3 = any of LPDE3-1 (LOC_OS01G22520.1), LPDE3-2 (LOC_OS05G06750.1)
  PDH E1 heterotetramer = complex of 2 PDHE1A, 2 PDHE1B, 2 FAD
  PDHE1A = any of PDHE1A-1 (LOC_Os02g50620) (Os02g0739600), PDHE1A-2 (LOC_Os06g13720) (Os06g0246500)
  PDHE1B = any of PDHE1B-1 (LOC_Os08g42410) (Os08g0536000), PDHE1B-2 (LOC_Os09g33500) (Os09g0509200)
  PDH E2 trimer = complex of 3 PDHE2
  PDHE2 = any of PDHE2-1 (LOC_OS06G30460.1), PDHE2-2 (LOC_OS02G01500.1), PDHE2-3 (LOC_OS07G22720.1), PDHE2-4 (LOC_OS06G01630.1)
  PDHE2-1 (LOC_OS06G30460.1): with N6-lipoyl-L-lysine at 179
  PDHE2-2 (LOC_OS02G01500.1): with N6-lipoyl-L-lysine at 163
  PDHE2-3 (LOC_OS07G22720.1): with N6-lipoyl-L-lysine at 159
  PDHE2-4 (LOC_OS06G01630.1): with N6-lipoyl-L-lysine at 167
PMID: 12221980, 14764908, 20720170
Leads on, in another pathway, to: oxaloacetate + acetyl-CoA + H2O => citrate + CoA-SH (in TCA cycle (plant))

Genes (10): LOC_OS01G22520, LOC_OS02G01500.1, LOC_OS05G06750, LOC_OS06G01630.1, LOC_OS06G30460.1, LOC_OS07G22720.1, Os02g0739600, Os06g0246500, Os08g0536000, Os09g0509200